References for The Transmembrane Epithelial Antigen Protein-3 Ferric Reductase (STEAP) Family (TC 5.B.6)
============================================================

Arner, P., B.M. Stenson, E. Dungner, E. Näslund, J. Hoffstedt, M. Ryden, and I. Dahlman. (2008). Expression of six transmembrane protein of prostate 2 in human adipose tissue associates with adiposity and insulin resistance. J Clin Endocrinol Metab 93: 2249-2254.
Barroca-Ferreira, J., A.M. Gonçalves, M. Santos, T. Santos-Silva, C.J. Maia, and L.A. Passarinha. (2022). A chromatographic network for the purification of detergent-solubilized six-transmembrane epithelial antigen of the prostate 1 from Komagataella pastoris mini-bioreactor lysates. J Chromatogr A 1685: 463576.
Batista-Silva, J., D. Gomes, J. Barroca-Ferreira, E. Gallardo, &.#.1.9.4.;. Sousa, and L.A. Passarinha. (2023). Specific Six-Transmembrane Epithelial Antigen of the Prostate 1 Capture with Gellan Gum Microspheres: Design, Optimization and Integration. Int J Mol Sci 24:.
Chen, W.J., H.T. Wu, C.L. Li, Y.K. Lin, Z.X. Fang, W.T. Lin, and J. Liu. (2021). Regulatory Roles of Six-Transmembrane Epithelial Antigen of the Prostate Family Members in the Occurrence and Development of Malignant Tumors. Front Cell Dev Biol 9: 752426.
Gauss, G.H., M.D. Kleven, A.K. Sendamarai, M.D. Fleming, and C.M. Lawrence. (2013). The crystal structure of six-transmembrane epithelial antigen of the prostate 4 (Steap4), a ferri/cuprireductase, suggests a novel interdomain flavin-binding site. J. Biol. Chem. 288: 20668-20682.
Han, Y., L. Fu, Y. Kong, C. Jiang, L. Huang, and H. Zhang. (2024). STEAP3 Affects Ovarian Cancer Progression by Regulating Ferroptosis through the p53/SLC7A11 Pathway. Mediators Inflamm 2024: 4048527.
Hasegawa, H., C. Li, B.M. Alba, D.M. Penny, Z. Xia, M.R. Dayao, P. Li, J. Zhang, J. Zhou, D. Lim, C.M. Murawsky, and A.C. Lim. (2018). Membrane cholesterol modulates STEAP2 conformation during dynamic intracellular trafficking processes leading to broad subcellular distribution. Exp Cell Res 370: 208-226.
Inoue, A., I. Matsumoto, Y. Tanaka, K. Iwanami, A. Kanamori, N. Ochiai, D. Goto, S. Ito, and T. Sumida. (2009). Tumor necrosis factor α-induced adipose-related protein expression in experimental arthritis and in rheumatoid arthritis. Arthritis Res Ther 11: R118.
Kim, H.Y., W.Y. Kwon, J.B. Park, M.H. Lee, Y.J. Oh, S. Suh, Y.H. Baek, J.S. Jeong, and Y.H. Yoo. (2020). Hepatic STAMP2 mediates recombinant FGF21-induced improvement of hepatic iron overload in nonalcoholic fatty liver disease. FASEB J. 34: 12354-12366.
Kleven, M.D., M. Dlakić, and C.M. Lawrence. (2015). Characterization of a Single b-type Heme, FAD, and Metal Binding Sites in the Transmembrane Domain of Six-transmembrane Epithelial Antigen of the Prostate (STEAP) Family Proteins. J. Biol. Chem. 290: 22558-22569.
Oosterheert, W. and P. Gros. (2020). Cryo-EM structure and potential enzymatic function of human six-transmembrane epithelial antigen of the prostate 1. J. Biol. Chem. [Epub: Ahead of Print]
Oosterheert, W., L.S. van Bezouwen, R.N.P. Rodenburg, J. Granneman, F. Förster, A. Mattevi, and P. Gros. (2018). Cryo-EM structures of human STEAP4 reveal mechanism of iron(III) reduction. Nat Commun 9: 4337.
Peracino, B., V. Monica, L. Primo, E. Bracco, and S. Bozzaro. (2022). Iron metabolism in the social amoeba Dictyostelium discoideum: A role for ferric chelate reductases. Eur J. Cell Biol. 101: 151230. [Epub: Ahead of Print]
Rocha, S.M., F.M. Santos, S. Socorro, L.A. Passarinha, and C.J. Maia. (2023). Proteomic analysis of STEAP1 knockdown in human LNCaP prostate cancer cells. Biochim. Biophys. Acta. Mol. Cell Res 1870: 119522. [Epub: Ahead of Print]
Sendamarai, A.K., R.S. Ohgami, M.D. Fleming, and C.M. Lawrence. (2008). Structure of the membrane proximal oxidoreductase domain of human Steap3, the dominant ferrireductase of the erythroid transferrin cycle. Proc. Natl. Acad. Sci. USA 105: 7410-7415.
Tamura, T. and J. Chiba. (2009). STEAP4 regulates focal adhesion kinase activation and CpG motifs within STEAP4 promoter region are frequently methylated in DU145, human androgen-independent prostate cancer cells. Int J Mol Med 24: 599-604.
Yang, D., G.E. Holt, M.P. Velders, E.D. Kwon, and W.M. Kast. (2001). Murine six-transmembrane epithelial antigen of the prostate, prostate stem cell antigen, and prostate-specific membrane antigen: prostate-specific cell-surface antigens highly expressed in prostate cancer of transgenic adenocarcinoma mouse prostate mice. Cancer Res 61: 5857-5860.
Zhang, C.M., X. Chi, B. Wang, M. Zhang, Y.H. Ni, R.H. Chen, X.N. Li, and X.R. Guo. (2008). Downregulation of STEAP4, a highly-expressed TNF-α-inducible gene in adipose tissue, is associated with obesity in humans. Acta Pharmacol Sin 29: 587-592.